DEPDC5: innate immunity interactions
Curated in InnateDB. Organism: Homo sapiens.

ZNF414 interacts with DEPDC5 (physical association). anti tag coimmunoprecipitation, epithelial cell, embryonic kidney cell line, PMID 26186194